Organism: Homo sapiens

Ligands in cell-cell communication lists:
1. COL2A1 (Collagen alpha-1(II) chain): listed by CellTalkDB, ConnectomeDB2025, HPMR (via LIANA), LRdb, NicheNet v1, NicheNet v2, OmniPath ligrecextra, Ramilowski 2015, connectomeDB2020, iTALK; secreted ligand; literature supported; stimulation; PMID 9685391
2. CLEC11A (C-type lectin domain family 11 member A): listed by ConnectomeDB2025, LIANA consensus, NicheNet v2, connectomeDB2020; secreted ligand; PMID 30632962
3. COL1A1 (Collagen alpha-1(I) chain): listed by NicheNet v1, NicheNet v2
4. COL10A1 (Collagen alpha-1(X) chain): listed by NicheNet v2
5. COL11A1 (Collagen alpha-1(XI) chain): listed by NicheNet v2
6. COL11A2 (Collagen alpha-2(XI) chain): listed by NicheNet v2
7. COL12A1 (Collagen alpha-1(XII) chain): listed by NicheNet v2
8. COL13A1 (Collagen alpha-1(XIII) chain): listed by NicheNet v2
9. COL14A1 (Collagen alpha-1(XIV) chain): listed by NicheNet v2
10. COL15A1 (Collagen alpha-1(XV) chain): listed by NicheNet v2
11. COL16A1 (Collagen alpha-1(XVI) chain): listed by NicheNet v2
12. COL17A1 (Collagen alpha-1(XVII) chain): listed by NicheNet v2
13. COL18A1 (Collagen alpha-1(XVIII) chain): listed by NicheNet v2
14. COL19A1 (Collagen alpha-1(XIX) chain): listed by NicheNet v2
15. COL1A2 (Collagen alpha-2(I) chain): listed by NicheNet v2
16. COL20A1 (Collagen alpha-1(XX) chain): listed by NicheNet v2
17. COL21A1 (Collagen alpha-1(XXI) chain): listed by NicheNet v2
18. COL22A1 (Collagen alpha-1(XXII) chain): listed by NicheNet v2
19. COL24A1 (Collagen alpha-1(XXIV) chain): listed by NicheNet v2
20. COL26A1 (Collagen alpha-1(XXVI) chain): listed by NicheNet v2
21. COL27A1 (Collagen alpha-1(XXVII) chain): listed by NicheNet v2
22. COL28A1 (Collagen alpha-1(XXVIII) chain): listed by NicheNet v2
23. COL3A1 (Collagen alpha-1(III) chain): listed by NicheNet v2
24. COL4A1 (Collagen alpha-1(IV) chain): listed by NicheNet v2
25. COL4A2 (Collagen alpha-2(IV) chain): listed by NicheNet v2
26. COL4A3 (Collagen alpha-3(IV) chain): listed by NicheNet v2
27. COL4A4 (Collagen alpha-4(IV) chain): listed by NicheNet v2
28. COL4A5 (Collagen alpha-5(IV) chain): listed by NicheNet v2
29. COL4A6 (Collagen alpha-6(IV) chain): listed by NicheNet v2
30. COL5A1 (Collagen alpha-1(V) chain): listed by NicheNet v2
31. COL5A2 (Collagen alpha-2(V) chain): listed by NicheNet v2
32. COL5A3 (Collagen alpha-3(V) chain): listed by NicheNet v2
33. COL6A1 (Collagen alpha-1(VI) chain): listed by NicheNet v2
34. COL6A2 (Collagen alpha-2(VI) chain): listed by NicheNet v2
35. COL6A3 (Collagen alpha-3(VI) chain): listed by NicheNet v2
36. COL6A5 (Collagen alpha-5(VI) chain): listed by NicheNet v2
37. COL6A6 (Collagen alpha-6(VI) chain): listed by NicheNet v2
38. COL7A1 (Collagen alpha-1(VII) chain): listed by NicheNet v2
39. COL8A1 (Collagen alpha-1(VIII) chain): listed by NicheNet v2
40. COL8A2 (Collagen alpha-2(VIII) chain): listed by NicheNet v2
41. COL9A1 (Collagen alpha-1(IX) chain): listed by NicheNet v2
42. COL9A2 (Collagen alpha-2(IX) chain): listed by NicheNet v2
43. COL9A3 (Collagen alpha-3(IX) chain): listed by NicheNet v2
44. ITGB1 (Integrin beta-1): listed by NicheNet v1; predicted

Receptor: ITGA10
Protein name: Integrin alpha-10